MNXR197964: reaction in the MetaNetX namespace

Reaction: ent-kaur-16-ene (MNXM1188) = aconitine (MNXM1370939)
Not balanced or not checked.
Compounds:
- ent-kaur-16-ene (MNXM1188; chebi:15415), C20H32, charge 0, SMILES C=C1C[C@@]23CC[C@@H]4C(C)(C)CCC[C@@]4(C)[C@@H]2CC[C@@H]1C3
- aconitine (MNXM1370939; chebi:2430), C34H47NO11, charge 0, SMILES CCN1C[C@]2(COC)[C@H](O)C[C@H](OC)[C@]34C1[C@H]([C@H](OC)[C@H]23)[C@]1(OC(C)=O)[C@H]2[C@@H](OC(=O)C3=CC=CC=C3)[C@](O)(C[C@H]24)[C@@H](OC)[C@@H]1O

The same reaction in each source database:
- KEGG R06195: ent-Kaurene <=> Aconitine
